Pathway figure: ADAM17/EGFR signaling an important player in CF and COPD lung disease
Paper: The EGFR-ADAM17 Axis in Chronic Obstructive Pulmonary Disease and Cystic Fibrosis Lung Pathology. Marta Stolarczyk, et al. Mediators Inflamm. 2018;2018:1067134. PMC5818912, F7
Possible Homo sapiens genes, matched automatically to the figure's text: AREG, EGFR, STAT3

Caption: ADAM17/EGFR signaling an important player in CF and COPD lung disease. In airway epithelial cells in culture, both CFTR deficiency [] and cigarette smoke exposure [] cause enhanced activity of the EGFR/ADAM17 signaling cascade, and thus enhanced release of proinflammatory cytokines and growth factors that are ADAM17 substrates and signaling molecules that are downstream of the EGFR/MAPK pathway () including the proinflammatory CXCL8 (IL-8). In chronic lung disease, this could contribute to mucous metaplasia, inflammation, and tissue remodeling. A potential link between CFTR deficiency, COPD, and EGFR/ADAM17 activity (dashed arrows) is the extracellular redox potential, which is in part dependent on CFTR-related glutathione transport [, , ], and which in turn regulates ADAM17 activity (). In COPD, CS induced long-term downregulation of CFTR expression [, , ] can have the same long-term effect, in addition to the acute oxidative stress caused by cigarette smoke. In this figure, we focus on two canonical ADAM17 substrates: proinflammatory IL-6 receptor (IL-6R) and growth factor amphiregulin (AREG). AREG is proteolytically cleaved by ADAM17 from airway epithelial cells and activates EGFR in the airway epithelial cells and on the underlying fibroblasts. IL-6R trans-signaling requires ADAM17-mediated shedding of the extracellular domain or alternative mRNA splicing. The soluble sIL-6R binds to IL-6 creating IL-6/sIL-6R complexes that trans-activate gp130 on the underlying myofibroblasts and myeloid cells. Signals transduced by AREG and IL-6R shed from airway epithelial cells converge in combined activation of the transcription factor STAT3 in myofibroblasts and smooth muscle cells. STAT3 is involved in fibrotic responses and inflammatory lung disease, and a modifier of CF lung disease []. Based on available literature cited in text, enhanced EGFR/ADAM17 signaling may contribute to hyperinflammation and epithelial metaplasia, fibroblast and smooth muscle cell activation, angiogenesis, and net deposition of extracellular matrix (tissue remodeling) observed in COPD and CF lung disease.
